EC 4.2.2.1: hyaluronate lyase (BRENDA) (part 2 of 6)
Reaction: [hyaluronate]n = (4-deoxy-beta-D-gluc-4-enuronosyl)-N-acetyl-D-glucosamine-[hyaluronate]n-m-1 + 2 3-(4-deoxy-beta-D-gluc-4-enuronosyl)-N-acetyl-D-glucosamine + hyaluronate

Reaction and mechanism (continued):
- [hyaluronate]n = (4-deoxy-beta-D-gluc-4-enuronosyl)-N-acetyl-D-glucosamine-[hyaluronate]n-m-1 + 2 3-(4-deoxy-beta-D-gluc-4-enuronosyl)-N-acetyl-D-glucosamine + hyaluronate His479 is critical for activity, active site structure, mechanism; Streptococcus agalactiae [Pritchard 2000]

Natural substrates and products:
- enzyme is a virulence factor that helps the pathogen to brake through the biophysical barrier of the host tissues; Streptococcus agalactiae [Li 2001b]
- global regulators sar and agr are involved in enzyme regulation; Staphylococcus aureus, Staphylococcus aureus NCTC 8325 [Makris 2004]
- phylogenetic analysis; Pichia kudriavzevii, Bacteroides fragilis, Meyerozyma guilliermondii, Streptomyces coelicolor, Candida albicans, Candida tropicalis, Aeromonas sp., Candida parapsilosis, Prevotella melaninogenica, Fusobacterium mortiferum, Porphyromonas asaccharolytica, Bacteroides ovatus, Clostridium chauvoei, Treponema pallidum, Phocaeicola vulgatus, Cutibacterium granulosum, Clostridium septicum, Treponema pallidum subsp. pertenue, Streptococcus constellatus, Streptococcus agalactiae, Staphylococcus hyicus, Cutibacterium acnes, Streptomyces hyalurolyticus, Streptomyces griseus, Streptococcus equi, Staphylococcus aureus [Hynes 2000]
- phylogenetic analysis, anti-phagocytic factors, such as M-protein, might provide sufficient protection for Streptococcus pyogenes infection during enzyme production; Streptococcus pyogenes [Hynes 2000]
- phylogenetic analysis, causes a number of different infections, including meningitis and pneumoniae, where the enzyme may function as a spreading factor, while pneumolysin acts as a toxin; Streptococcus pneumoniae [Hynes 2000]
- phylogenetic analysis, enzyme causes mastitis, may have an important role in promoting dissemination of the producing organism into host tissue; Streptococcus dysgalactiae [Hynes 2000]
- phylogenetic analysis, enzyme causes mastitis, may have an important role in promoting dissemination of the producing organism into host tissue, anti-phagocytic factors in the capsule, such as M-protein, might provide sufficient protection for Streptococcus pyogenes infection during enzyme production; Streptococcus uberis [Hynes 2000]
- phylogenetic analysis, enzyme is the non-lethal Mu toxin, causes gas gangrene, produces many extracellular proteins during infection that are potetial virulence factors; Clostridium perfringens [Hynes 2000]
- phylogenetic analysis, enzyme may play a role in releasing nutrients thereby promoting establishment of the organism in the gut; Clostridioides difficile [Hynes 2000]
- phylogenetic analysis, strong association between the production of purulent abscesses and enzyme during infections; Streptococcus intermedius [Hynes 2000]
- the enzyme contributes to the invasive capacity of the pathogenic organism by degrading hyaluronan and chondroitin sulfates of the extracellular matrix of host tissues; Streptococcus agalactiae [Jedrzejas 2000]
- the enzyme is a virulence factor of the animal pathogen, relation between enzyme activity, serotype, and disease state, overview; Streptococcus suis [King 2004]
- the enzyme is involved in degradation of hyaluronate from connective host tissues to facilitate the host and specific tissue invasion by the bacterium, overview; Streptococcus pneumoniae, Streptococcus agalactiae [Akhtar 2004]
- the enzyme is involved in development of meningitis in infected pigs; Streptococcus suis [Allen 2004]
- hyaluronan -> 3-(4-deoxy-beta-D-gluc-4-enuronosyl)-N-acetyl-D-glucosamine (degradation leads to increased permeability of the host tissue and therefore helps bacterial invasion); Streptococcus pneumoniae [Ponnuraj 2000]
- hyaluronan -> 3-(4-deoxy-beta-D-gluc-4-enuronosyl)-N-acetyl-D-glucosamine (elimination of the polymer in the host connective tissue); Streptococcus agalactiae [Mello 2002]
- hyaluronan -> 3-(4-deoxy-beta-D-gluc-4-enuronosyl)-N-acetyl-D-glucosamine (enzyme might be involved in the pathogenicity of the bacterium causing paracocidiodomycosis); Paracoccidioides brasiliensis [de Assis 2003]
- hyaluronan -> ?; Streptococcus pneumoniae [Akhtar 2003]
- hyaluronan -> ? (enzyme facilitates the invasion and spreading of the pathogenic bacterium in the host tissue by degrading the hosts' extracellular matrix component in connective tissue); Streptococcus pneumoniae [Rigden 2003]
- hyaluronan -> ? (extracellular enzyme facilitates the invasion and spreading of the pathogenic bacterium in the host tissue by degrading the hosts' extracellular matrix component in connective tissue); Streptococcus pyogenes phage H4489A, Streptococcus pneumoniae [Baker 2002, Jedrzejas 2002]
- hyaluronan -> hyaluronic acid oligomers (absolute substrate specificity of the bacteriophage enzyme); Streptococcus pyogenes phage H4489A, Streptococcus pyogenes phage H10403 [Stern 2006, Mishra 2006]
- hyaluronan => 3-(4-deoxy-beta-D-gluc-4-enuronosyl)-N-acetyl-D-glucosamine (product: disaccharide unit); Streptococcus pneumoniae, Streptococcus agalactiae [Akhtar 2004]
- hyaluronate -> ? (efficient degradation of hyaluronate); Streptococcus pyogenes phage H4489A [El-Safory 2011]
- hyaluronic acid -> ?; Streptococcus agalactiae, Streptococcus agalactiae 4755 [Salmen 2005]
- hyaluronic acid -> hyaluronic acid oligomers (degradation); Streptococcus agalactiae, Streptococcus pneumoniae [Stern 2006]
- hyaluronic acid -> hyaluronic acid oligomers (degradation of hyaluronate in connective tissue of hosts to facilitate invasion); Streptococcus agalactiae, Streptococcus pneumoniae [Wangun 2004, Rigden 2006a]
- hyaluronic acid -> hyaluronic acid oligomers (degradation of hyaluronate in connective tissue of hosts to facilitate invasion by subcutaneous infection, the enzyme is an essential bacterial virulence factor); Staphylococcus aureus, Staphylococcus aureus NCTC 8325 [Makris 2004]
- hyaluronic acid -> hyaluronic acid oligomers (highly specific for hyaluronan, degradation, unsaturated products of varied size); Streptomyces hyalurolyticus [Stern 2006]
- hyaluronic acid -> hyaluronic acid oligomers (the enzyme is essential for growth on hyaluronate as carbon source); Streptococcus suis [Allen 2004]
- hyaluronic acid polymer -> hyaluronic acid oligomers (degradation); Streptococcus agalactiae, Streptococcus agalactiae 4755 [Kuehn 2004]

Substrates and products:
- C-terminal domain does not bind directly to the substrate, instead the domain contributes to the interaction with the polymeric hyaluronan for catalysis. Furthermore, the substrate specificity exchanges with the size of catalytic cleft. The role of linker connecting alpha-domain to C-terminal domain is found to hold the C-terminal domain in a conformation suitable for achieving maximum activity; Streptococcus pneumoniae [Akhtar 2007]
- chondroitin, 2.3% of the activity with hyaluronan; Neobacillus niacini, Neobacillus niacini JAM F8 [Kurata 2015]
- fragments from trypsin digestion are still active, enzyme is active in SDS-PAGE; Streptococcus agalactiae [Oettl 2003]
- hyaluronan is degraded by L-ascorbic acid, D-isoascorbic acid, and dehydroascorbic acid themselves, only slightly by L-gulonic-gamma-lactone, D-saccharic-1,4-lactone, and alpha-D-glucoheptonic-gamma-lactone; Streptomyces hyalurolyticus [Okorukwu 2003]
- mathematical model for the degradation of hyaluronan. The model is based on a processive kinetic mechanism and consists of a coupled system of nonlinear ordinary differential equations for the species of interest. The rate at which degradation proceeds is strongly dependent on the initial concentration of enzyme; Streptococcus pneumoniae [Mai 2018]
- substrate specificity; Streptococcus pneumoniae [Rigden 2003]
- substrate specificity, no activity with chonroitin, dermatan sulfate, keratan sulfate, heparin, chondroitin 4-sulfate and chondroitin 6-sulfate; Streptococcus pyogenes phage H4489A [Baker 2002]
- substrate specificity, product indentification; Streptococcus sp. [Baker 2000]
- the enzyme also catalyzes the degradation of other polymeric glycans; Streptococcus agalactiae, Streptococcus pneumoniae [Stern 2006]
- the minimum recognition and digestion domain is hyaluronic acid heptasaccharide. The enzyme cleaves both beta-1,4- and beta-1,3-glycosidic linkages. The resulting oligosaccharides, generated with a 2-acetamido-2,3-di-deoxy-beta-D-erythro-hex-2-enopyranose at the non-reducing end, are believed to be unstable and undergo breakdown immediately after their generation, and oligosaccharides with a 4-deoxy-alpha-L-threo-hex-4-enepyranosyluronic acid residue at the non-reducing end are formed; Pedobacter heparinus [Tao 2017]
- very poor substrate: chitosan. No substrates: heparin sodium, sodium alginate, carrageenan, pectin, soluble starch, xanthan gum; Arthrobacter globiformis, Arthrobacter globiformis A152 [Zhu 2017]
- chondroitin -> 3-(4-deoxy-beta-D-gluc-4-enuronosyl)-N-acetyl-D-galactosamine + ? (non-progressive mode; product: unsaturated disaccharide units); Streptococcus pneumoniae [Rigden 2003]
- chondroitin 4-sulfate -> ? (weak activity); Cutibacterium acnes [Ingham 1979]
- chondroitin 6-sulfate -> ? (weak activity); Cutibacterium acnes [Ingham 1979]
- chondroitin sulfate -> ?; Streptococcus pyogenes phage H10403 [Mishra 2009]
- chondroitin sulfate -> ? (degradation); Streptococcus pneumoniae, Streptococcus agalactiae [Rigden 2006a]
- chondroitin sulfate -> ? (degrades progressively unsulfated and 6-sulfated regions from the reducing end); Streptococcus agalactiae [Li 2001b]
- chondroitin sulfate -> ? (non-progressive mode, no activity with chondroitin 4-sulfated at the nonreducing end, no activity with substrate sulfated at position 2); Streptococcus pneumoniae [Rigden 2003]
- chondroitin sulfate -> GlcA-(1-3)GalNAc(6-sulfate)-GlcA-(1-3)GalNAc(6-sulfate)-GlcA-(1-3)GalNAc(6-sulfate + GlcA-(1-3)GalNAc(6-sulfate)-GlcA-(1-3)GalNAc(6-sulfate); Streptococcus sp. [Baker 2000]
- chondroitin sulfate => ?; Streptococcus agalactiae [Jedrzejas 2000]
- chondroitin sulfate A -> ? (24.7% of the activity with hyaluronate); Arthrobacter globiformis, Arthrobacter globiformis A152 [Zhu 2017]
- chondroitin sulfate A -> ? (44% of the activity with hyaluronan); Neobacillus niacini, Neobacillus niacini JAM F8 [Kurata 2015]
- chondroitin sulfate C -> 2-acetamido-2-deoxy-3-O-(beta-D-gluco-4-enepyranosyluronic acid)-D-galactose (30% of the activity with hyaluronan); Neobacillus niacini, Neobacillus niacini JAM F8 [Kurata 2015]
- hyaluronan + 2 H2O -> N-acetyl-beta-D-glucosamine + D-glucuronate + ? (from Streptococcus zooepidemicus, degradation); Streptomyces hyalurolyticus [Okorukwu 2003]
- hyaluronan + H2O -> oligosaccharides (specific for, degradation); Streptococcus pyogenes phage H4489A [Baker 2002]
- hyaluronan -> 2-acetamido-2-deoxy-3-(beta-D-4-deoxy-gluco-4-enepyranosyluronic acid)-glucose +; Streptococcus agalactiae [Pritchard 2000]
- hyaluronan -> 2-acetamido-2-deoxy-3-O-(beta-D-gluco-4-enepyranosyluronic acid)-D-glucose (enzyme displays endo-type degratation. The viscosity of hyaluronan decreases to 37% of the original one after 3-min incubation); Neobacillus niacini, Neobacillus niacini JAM F8 [Kurata 2015]
- hyaluronan -> 2-acetamido-2-deoxy-3-O-(beta-D-gluco-4-enepyranosyluronic acid)-D-glucose (from human umbilical cord); Streptococcus sp. [Baker 2000]
- hyaluronan -> 3-(4-deoxy-beta-D-gluc-4-enuronosyl)-N-acetyl-D-glucosamine; Streptococcus pneumoniae, Streptococcus agalactiae, Streptococcus equi subsp. zooepidemicus [Li 2000, Oettl 2003, Li 2001a, Sun 2015]
- hyaluronan -> 3-(4-deoxy-beta-D-gluc-4-enuronosyl)-N-acetyl-D-glucosamine (from human umbilical cord, degradation, from the reducing to the nonreducing end; product: unsaturated disaccharide units, product identification); Streptococcus pneumoniae [Nukui 2003]
- hyaluronan -> 3-(4-deoxy-beta-D-gluc-4-enuronosyl)-N-acetyl-D-glucosamine (from umbilical cord); Paracoccidioides brasiliensis [de Assis 2003]
- hyaluronan -> 3-(4-deoxy-beta-D-gluc-4-enuronosyl)-N-acetyl-D-glucosamine (product: unsaturated disaccharide); Streptococcus agalactiae [Mello 2002]
- hyaluronan -> 3-(4-deoxy-beta-D-gluc-4-enuronosyl)-N-acetyl-D-glucosamine (product: unsaturated disaccharide units); Streptococcus pneumoniae [Jedrzejas 2002]
- hyaluronan -> 3-(4-deoxy-beta-D-gluc-4-enuronosyl)-N-acetyl-D-glucosamine (progressive degradation from the reducing end); Streptococcus agalactiae [Li 2001b]
- hyaluronan -> 3-(4-deoxy-beta-D-gluc-4-enuronosyl)-N-acetyl-D-glucosamine (progressive mode of action, degradation; product: unsaturated disaccharide unit); Streptococcus pneumoniae [Kelly 2001]
- hyaluronan -> 3-(4-deoxy-beta-D-gluc-4-enuronosyl)-N-acetyl-D-glucosamine (progressive mode, preferred substrate; product: unsaturated disaccharide units); Streptococcus pneumoniae [Rigden 2003]
- hyaluronan -> ? (native enzyme and isolated N-terminal domain); Streptococcus pneumoniae [Akhtar 2003]
- hyaluronan -> fully O-sulfated oligosaccharides (from Streptococcus zooepidemicus, sodium salt, large scale depolymerization; product: chain length of 4-20, detection and composition analysis); Streptomyces hyalurolyticus [Suzuki 2001]
- hyaluronan -> hyaluronic acid oligomers (degradation); Streptococcus pneumoniae, Streptococcus agalactiae [Rigden 2006a]
- hyaluronan => 3-(4-deoxy-beta-D-gluc-4-enuronosyl)-N-acetyl-D-glucosamine; Streptococcus agalactiae [Jedrzejas 2000]
- hyaluronan => 3-(4-deoxy-beta-D-gluc-4-enuronosyl)-N-acetyl-D-glucosamine (substrate structure; product: disaccharide unit); Streptococcus pneumoniae, Streptococcus agalactiae [Akhtar 2004]
- hyaluronan hexasaccharide -> 3-(4-deoxy-beta-D-gluc-4-enuronosyl)-N-acetyl-D-glucosamine (progressive mode of action, degradation; product: unsaturated disaccharide unit); Streptococcus pneumoniae [Kelly 2001]
- hyaluronan hexasaccharide -> 3-(4-deoxy-beta-D-gluc-4-enuronosyl)-N-acetyl-D-glucosamine (the longest segment that binds entirely within the active site, a cleft between alpha- and beta-domain; product: unsaturated disaccharide units); Streptococcus pneumoniae [Jedrzejas 2002]
- hyaluronan tetrasaccharide -> 3-(4-deoxy-beta-D-gluc-4-enuronosyl)-N-acetyl-D-glucosamine (product: unsaturated disaccharide units); Streptococcus pneumoniae [Jedrzejas 2002]
- hyaluronate -> 3-(4-deoxy-beta-D-gluc-4-enuronosyl)-N-acetyl-D-glucosamine; Arthrobacter globiformis, Arthrobacter globiformis A152 [Zhu 2017]
- hyaluronate -> 3-(4-deoxy-beta-D-gluc-4-enuronosyl)-N-acetyl-D-glucosamine (eliminative reaction, degradation); Pichia kudriavzevii, Streptococcus pyogenes, Bacteroides fragilis, Meyerozyma guilliermondii, Streptomyces coelicolor, Candida albicans, Candida tropicalis, Aeromonas sp., Streptococcus uberis, Candida parapsilosis, Prevotella melaninogenica, Clostridioides difficile, Fusobacterium mortiferum, Porphyromonas asaccharolytica, Bacteroides ovatus, Clostridium chauvoei, Streptococcus dysgalactiae, Treponema pallidum, Phocaeicola vulgatus, Cutibacterium granulosum, Clostridium septicum, Treponema pallidum subsp. pertenue, Streptococcus pneumoniae, Streptococcus intermedius, Streptococcus constellatus, Streptococcus agalactiae, Staphylococcus hyicus, Clostridium perfringens, Cutibacterium acnes, Streptomyces hyalurolyticus, Streptomyces griseus, Streptococcus equi, Staphylococcus aureus [Hynes 2000]
- hyaluronate -> alpha-4-deoxy-L-threo-hex-4-enopyranosyluronic acid-beta-1,3--N-acetyl-glucosamine; Cutibacterium acnes, Streptococcus sp., Staphylococcus aureus, Staphylococcus aureus 1801, Streptococcus pyogenes, Staphylococcus aureus M18, Staphylococcus aureus AEMC 1801, Streptococcus dysgalactiae subsp. equisimilis, Streptococcus dysgalactiae subsp. equisimilis SHL-03, Streptococcus agalactiae, Streptococcus agalactiae 4755, Streptococcus pneumoniae, Cutibacterium granulosum [Ingham 1979, Hill 1976, Abramson 1973, Rautela 1973, Gerlach 1972a, Gerlach 1972b, Vesterberg 1968, Abramson 1968, Bautista 1986, Gase 1998, Steiner 1997, Jedrzejas 1998a, Jedrzejas 1998b, Cove 1983]
- hyaluronate -> alpha-4-deoxy-L-threo-hex-4-enopyranosyluronic acid-beta-1,3--N-acetyl-glucosamine (product: 3(DELTA-4,5-beta-D-glucuronosyl)-2-acetamido-2-deoxy-D-glucose); Staphylococcus aureus [Arvidson 1983]
- hyaluronate -> alpha-4-deoxy-L-threo-hex-4-enopyranosyluronic acid-beta-1,3--N-acetyl-glucosamine (product: unsaturated disaccharide); Streptococcus dysgalactiae subsp. equisimilis [Ozegowski 1981]
- hyaluronate -> alpha-4-deoxy-L-threo-hex-4-enopyranosyluronic acid-beta-1,3--N-acetyl-glucosamine (product: unsaturated disaccharides are released from the end of the hyaluronan chains); Streptococcus sp. [Pritchard 1994]
- hyaluronate hexasaccharide -> 3-(4-deoxy-beta-D-gluc-4-enuronosyl)-N-acetyl-D-glucosamine (product: unsaturated disaccharide); Streptococcus agalactiae [Mello 2002]
- hyaluronic acid -> 3-(4-deoxy-beta-D-gluc-4-enuronosyl)-N-acetyl-D-glucosamine; Streptococcus pneumoniae [Ponnuraj 2000]
- hyaluronic acid -> 3-(4-deoxy-beta-D-gluc-4-enuronosyl)-N-acetyl-D-glucosamine (from pig skin); Streptomyces hyalurolytics [Suzuki 2002]
- hyaluronic acid -> ?; Streptococcus pyogenes phage H10403 [Mishra 2009]
- hyaluronic acid -> ? (from pig skin); Streptococcus dysgalactiae [Suzuki 2002]
- hyaluronic acid -> ? (from rooster comb); Streptococcus agalactiae, Streptococcus agalactiae 4755 [Salmen 2005]
- hyaluronic acid -> ? (no activity against chondroitin 4-sulfate, chondroitin 6-sulfate and dermatan sulfate; product: end-products are 4,5-unsaturated hyalurono-hexasaccharide and 4,5-unsaturated hyalurono-octasaccharide, with small amounts of 4,5-unsaturated hyalurono-tetrasaccharide, 4,5-unsaturated hyalurono-decasaccharide and longer oligosaccharides, early time points shows that a wide range of 4,5-unsaturated oligosaccharides are produced, indicating an endo-acting mode of digestion); Streptococcus equi subsp. equi 4047 [Lindsay 2009]
- hyaluronic acid -> ? (nonhydrolytic cleavage of the glycosidic bond, initiation of degradation activity analysis by molecular mechanical molecular dynamic simulations and free energy profiles, simulation and analysis of the enzyme-substrate complex structure, overview); Streptococcus pneumoniae [Zheng 2012, Zheng 2013]
- hyaluronic acid -> ? (the enzyme is a hyaluronic acid specific hyaluronate lyase showing ability to degrade hyaluronate to unsaturated disaccharide units); Streptococcus pyogenes phage H4489A [Singh 2014]
- hyaluronic acid -> hyaluronic acid oligomers; Streptococcus agalactiae, Streptococcus pneumoniae [Stern 2006]
- hyaluronic acid -> hyaluronic acid oligomers (degradation); Streptococcus agalactiae, Staphylococcus aureus, Staphylococcus aureus NCTC 8325 [Wangun 2004, Makris 2004]
- hyaluronic acid -> hyaluronic acid oligomers (highly specific for hyaluronan; product: primarily disaccharides, but also tetrasaccharides and hexasaccharides); Streptomyces hyalurolyticus [Stern 2006]
- hyaluronic acid -> hyaluronic acid oligomers (native and recombinant serotype 7 enzyme, human umbelical cord hyaluronate); Streptococcus suis [Allen 2004]
- hyaluronic acid -> hyaluronic acid oligosaccharides; Pedobacter heparinus [Tao 2017]
- hyaluronic acid polymer -> hyaluronic acid oligomers (depolymerization; product: product identification by CE-MS, gel filtration, and viscosimetry); Streptococcus agalactiae, Streptococcus agalactiae 4755 [Kuehn 2004]
- hyaluronic acid polymer -> hyaluronic acid tetrasaccharide + hyaluronic acid hexasaccharide (hyaluronic acid purified from Mytilus galloprovincialis); Streptomyces hyalurolyticus [Maccari 2004]
- tetrasaccharides with a 6-sulfated disaccharide at the reducing end -> ?; Streptococcus sp. [Baker 2000]
- unsulfated chondroitin -> ? (degradation); Streptococcus pneumoniae, Streptococcus agalactiae [Rigden 2006a]

References:
[Ozegowski 1981] Ozegowski, J.H.; Gerlach, D.; K๖hler, W. Reinigung und Charakterisierung von Streptokokken-Hyaluronatlyase (1981), Zentralbl. Bakteriol. Parasitenkd. Infektionskr. Hyg., 249, 310-322.
[Ingham 1979] Ingham, E.; Holland, K.T.; Gowland, G.; Cunliffe, W.J. Purification and partial characterization of hyaluronate lyase (EC 4.2.2.1) from Propionibacterium acnes (1979), J. Gen. Microbiol., 115, 411-418.
[Hill 1976] Hill, J. Purification and properties of streptococcal hyaluronate lyase (1976), Infect. Immun., 14, 726-735.
[Abramson 1973] Abramson, C. Staphylococcal hyaluronate lyase (1973), Contrib. Microbiol. Immunol., 1, 376-389.
[Rautela 1973] Rautela, G.S.; Abramson, C. Crystallization and partial characterization of Staphylococcus aureus hyaluronate lyase (1973), Arch. Biochem. Biophys., 158, 687-694.
[Gerlach 1972a] Gerlach, D.; Köhler, W. Hyaluronatlyase von Streptococcus pyogenes. II. Charakterisierung der Hyaluronatlyase (EC 4.2.99.1) (1972), Zentralbl. Bakteriol. Parasitenkd. Infektionskr. Hyg., 221, 296-302.
[Gerlach 1972b] Gerlach, D.; Köhler, W. Hyaluronatlyase von Streptococcus pyogenes. I. Bildung und Isolierung (1972), Zentralbl. Bakteriol. Parasitenkd. Infektionskr. Hyg., 221, 166-172.
[Vesterberg 1968] Vesterberg, O. Studies on extracellular proteins from Staphylococcus aureus. 3. Investigations on the heterogeneity of hyaluronate lyase using the method of isoelectric focusing (1968), Biochim. Biophys. Acta, 168, 218-227.
[Abramson 1968] Abramson, C.; Friedman, H. Staphylococcal hyaluronate lyase: purification and characterization studies (1968), J. Bacteriol., 96, 886-892.
[Arvidson 1983] Arvidson, S.O. Extracellular enzymes from Staphylococcus aureus (1983), Staphylococci and Staphylococcal infections (Easmon, C. S. F. ; Adlam, C. , ed. ), 2, 745-808.
[Bautista 1986] Bautista, J.; Chico, E.; Machado, A. Effects of discharged fraction in repeated batch culture for hyaluronate lyase production (1986), J. Ferment. Technol., 64, 419-424.
[Gase 1998] Gase, K.; Ozegowski, J.; Malke, H. The Streptococcus agalactiae hylB gene encoding hyaluronate lyase: completion of the sequence and expression analysis (1998), Biochim. Biophys. Acta, 1398, 86-98.
[Steiner 1997] Steiner, B.; Romero-Steiner, S.; Cruce, D.; George, R. Cloning and sequencing of the hyaluronate lyase gene from Propionibacterium acnes (1997), Can. J. Microbiol., 43, 315-321.
[Jedrzejas 1998a] Jedrzejas, M.J.; Chantalat, L.; Mewbourne, R.B. Crystallization and preliminary X-ray analysis of Streptococcus pneumoniae hyaluronate lyase (1998), J. Struct. Biol., 121, 73-75.
[Jedrzejas 1998b] Jedrzejas, M.J.; Mewbourne, R.B.; Chantalat, L.; McPherson, D.T. Expression and purification of Streptococcus pneumoniae hyaluronate lyase from Escherichia coli (1998), Protein Expr. Purif., 13, 83-89.
[Pritchard 1994] Pritchard, D.G.; Lin, B.; Willingham, T.R.; Baker, J.R. Characterization of the group B streptococcal hyaluronate lyase (1994), Arch. Biochem. Biophys., 315, 431-437.
[Cove 1983] Cove, J.H.; Holland, K.T.; Cunliffe, W.J. Effects of oxygen concentration on biomass production, maximum specific growth rate and extracellular enzyme production by three species of cutaneous propionibacteria grown in continuous culture (1983), J. Gen. Microbiol., 129, 3327-3334.
[Suzuki 2002] Suzuki, K.; Terasaki, Y.; Uyeda, M. Inhibition of hyaluronidases and chondroitinases by fatty acids (2002), J. Enzyme Inhib. Med. Chem., 17, 183-186.
[Okorukwu 2003] Okorukwu, O.; Vercruysse, K.P. Effects of ascorbic acid and analogs on the activity of testicular hyaluronidase and hyaluronan lyase on hyaluronan (2003), J. Enzyme Inhib. Med. Chem., 18, 377-382.
[de Assis 2003] de Assis, C.M.; Gandra, R.F.; Gambale, W.; Shimizu, M.T.; Paula, C.R. Biosynthesis of chondroitinase and hyaluronidase by different strains of Paracoccidioides brasiliensis (2003), J. Med. Microbiol., 52, 479-481.
[Jedrzejas 2000] Jedrzejas, M.J.; Chantalat, L. Structural studies of streptococcus agalactiae hyaluronate lyase (2000), Acta Crystallogr. Sect. D, 56, 460-463.
[Baker 2000] Baker, J.R.; Pritchard, D.G. Action pattern and substrate specificity of the hyaluronan lyase from group B streptococci (2000), Biochem. J., 348, 465-471.
[Baker 2002] Baker, J.R.; Dong, S.; Pritchard, D.G. The hyaluronan lyase of Streptococcus pyogenes bacteriophage H4489A (2002), Biochem. J., 365, 317-322.
[Li 2000] Li, S.; Kelly, S.J.; Lamani, E.; Ferraroni, M.; Jedrzejas, M.J. Structural basis of hyaluronan degradation by Streptococcus pneumoniae hyaluronate lyase (2000), EMBO J., 19, 1228-1240.
[Oettl 2003] Oettl, M.; Hoechstetter, J.; Asen, I.; Bernhardt, G.; Buschauer, A. Comparative characterization of bovine testicular hyaluronidase and a hyaluronate lyase from Streptococcus agalactiae in pharmaceutical preparations (2003), Eur. J. Pharm. Sci., 18, 267-277.
[Hynes 2000] Hynes, W.L.; Walton, S.L. Hyaluronidases of Gram-positive bacteria (2000), FEMS Microbiol. Lett., 183, 201-207.
[Kelly 2001] Kelly, S.J.; Taylor, K.B.; Li, S.; Jedrzejas, M.J. Kinetic properties of Streptococcus pneumoniae hyaluronate lyase (2001), Glycobiology, 11, 297-304.
[Suzuki 2001] Suzuki, A.; Toyoda, H.; Toida, T.; Imanari, T. Preparation and inhibitory activity on hyaluronidase of fully O-sulfated hyaluro-oligosaccharides (2001), Glycobiology, 11, 57-64.
[Li 2001a] Li, S.; Taylor, K.B.; Kelly, S.J.; Jedrzejas, M.J. Vitamin C inhibits the enzymatic activity of Streptococcus pneumoniae hyaluronate lyase (2001), J. Biol. Chem., 276, 15125-15130.
[Li 2001b] Li, S.; Jedrzejas, M.J. Hyaluronan binding and degradation by Streptococcus agalactiae hyaluronate lyase (2001), J. Biol. Chem., 276, 41407-41416.
[Jedrzejas 2002] Jedrzejas, M.J.; Mello, L.V.; de Groot, B.L.; Li, S. Mechanism of hyaluronan degradation by Streptococcus pneumoniae hyaluronate lyase. Structures of complexes with the substrate (2002), J. Biol. Chem., 277, 28287-28297.
[Mello 2002] Mello, L.V.; De Groot, B.L.; Li, S.; Jedrzejas, M.J. Structure and flexibility of Streptococcus agalactiae hyaluronate lyase complex with its substrate. Insights into the mechanism of processive degradation of hyaluronan (2002), J. Biol. Chem., 277, 36678-36688.
[Akhtar 2003] Akhtar, M.S.; Bhakuni, V. Streptococcus pneumoniae hyaluronate lyase contains two non-cooperative independent folding/unfolding structural domains: characterization of functional domain and inhibitors of enzyme (2003), J. Biol. Chem., 278, 25509-25516.
[Nukui 2003] Nukui, M.; Taylor, K.B.; McPherson, D.T.; Shigenaga, M.K.; Jedrzejas, M.J. The function of hydrophobic residues in the catalytic cleft of Streptococcus pneumoniae hyaluronate lyase. Kinetic characterization of mutant enzyme forms (2003), J. Biol. Chem., 278, 3079-3088.
[Rigden 2003] Rigden, D.J.; Jedrzejas, M.J. Structures of Streptococcus pneumoniae hyaluronate lyase in complex with chondroitin and chondroitin sulfate disaccharides. Insights into specificity and mechanism of action (2003), J. Biol. Chem., 278, 50596-50606.
[Ponnuraj 2000] Ponnuraj, K.; Jedrzejas, M.J. Mechanism of hyaluronan binding and degradation: structure of Streptococcus pneumoniae hyaluronate lyase in complex with hyaluronic acid disaccharide at 1.7 A resolution (2000), J. Mol. Biol., 299, 885-895.
[Pritchard 2000] Pritchard, D.G.; Trent, J.O.; Zhang, P.; Egan, M.L.; Baker, J.R. Characterization of the active site of group B streptococcal hyaluronan lyase (2000), Proteins Struct. Funct. Genet., 40, 126-134.
[Maccari 2004] Maccari, F.; Tripodi, F.; Volpi, N. High-performance capillary electrophoresis separation of hyaluronan oligosaccharides produced by Streptomyces hyalurolyticus hyaluronate lyase (2004), Carbohydr. Polym., 56, 55-63.
[Kuehn 2004] Kuehn, A.V.; Ozegowski, J.H.; Peschel, G.; Neubert, R.H. Complementary exploration of the action pattern of hyaluronate lyase from Streptococcus agalactiae using capillary electrophoresis, gel-permeation chromatography and viscosimetric measurements (2004), Carbohydr. Res., 339, 2541-2547.
[Stern 2006] Stern, R.; Jedrzejas, M.J. Hyaluronidases: their genomics, structures, and mechanisms of action (2006), Chem. Rev., 106, 818-839.
[Akhtar 2004] Akhtar, M.S.; Bhakuni, V. Streptococcus pneumoniae hyaluronate lyase: an overview (2004), Curr. Sci., 86, 285-295.
[Wangun 2004] Wangun, H.V.K.; Berg, A.; Hertel, W.; Nkengfack, A.E.; Hertweck, C. Anti-inflammatory and anti-hyaluronate lyase activities of lanostanoids from Piptoporus betulinus (2004), J. Antibiot., 57, 755-758.
[King 2004] King, S.J.; Allen, A.G.; Maskell, D.J.; Dowson, C.G.; Whatmore, A.M. Distribution, genetic diversity, and variable expression of the gene encoding hyaluronate lyase within the Streptococcus suis population (2004), J. Bacteriol., 186, 4740-4747.
[Mishra 2006] Mishra, P.; Akhtar, M.S.; Bhakuni, V. Unusual structural features of the bacteriophage-associated hyaluronate lyase (hylp2) (2006), J. Biol. Chem., 281, 7143-7150.
[Rigden 2006a] Rigden, D.J.; Littlejohn, J.E.; Joshi, H.V.; de Groot, B.L.; Jedrzejas, M.J. Alternate structural conformations of Streptococcus pneumoniae hyaluronan lyase: insights into enzyme flexibility and underlying molecular mechanism of action (2006), J. Mol. Biol., 358, 1165-1178.
[Allen 2004] Allen, A.G.; Lindsay, H.; Seilly, D.; Bolitho, S.; Peters, S.E.; Maskell, D.J. Identification and characterisation of hyaluronate lyase from Streptococcus suis (2004), Microb. Pathog., 36, 327-335.
[Makris 2004] Makris, G.; Wright, J.D.; Ingham, E.; Holland, K.T. The hyaluronate lyase of Staphylococcus aureus - a virulence factor? (2004), Microbiology, 150, 2005-2013.
[Salmen 2005] Salmen, S.; Hoechstetter, J.; Kaesbauer, C.; Paper, D.H.; Bernhardt, G.; Buschauer, A. Sulphated oligosaccharides as inhibitors of hyaluronidases from bovine testis, bee venom and Streptococcus agalactiae (2005), Planta Med., 71, 727-732.
[Akhtar 2007] Akhtar, M.S.; Bhakuni, V. Role of ionic interactions and linker in the domain interaction and modulation of functional activity of hyaluronate lyases (2007), Biochem. Biophys. Res. Commun., 353, 286-292.
[Mishra 2009] Mishra, P.; Bhakuni, V. Self-assembly of bacteriophage-associated hyaluronate lyase (HYLP2) into an enzymatically active fibrillar film (2009), J. Biol. Chem., 284, 5240-5249.
[Lindsay 2009] Lindsay, A.M.; Zhang, M.; Mitchell, Z.; Holden, M.T.; Waller, A.S.; Sutcliffe, I.C.; Black, G.W. The Streptococcus equi prophage-encoded protein SEQ2045 is a hyaluronan-specific hyaluronate lyase that is produced during equine infection (2009), Microbiology, 155, 443-449.
[El-Safory 2011] El-Safory, N.; Lee, G.; Lee, C. Characterization of hyaluronate lyase from Streptococcus pyogenes bacteriophage H4489A (2011), Carbohydr. Polym., 84, 1182-1191.
[Singh 2014] Singh, S.K.; Malhotra, S.; Akhtar, M.S. Characterization of hyaluronic acid specific hyaluronate lyase (HylP) from Streptococcus pyogenes (2014), Biochimie, 102, 203-210.
[Zheng 2012] Zheng, M.; Zhang, H.; Xu, D. Initial events in the degradation of hyaluronan catalyzed by hyaluronate lyase from Spectrococcus pneumoniae: QM/MM simulation (2012), J. Phys. Chem. B, 116, 11166-11172.
[Zheng 2013] Zheng, M.; Xu, D. Catalytic mechanism of hyaluronate lyase from Spectrococcus pneumonia: quantum mechanical/molecular mechanical and density functional theory studies (2013), J. Phys. Chem. B, 117, 10161-10172.
[Zhu 2017] Zhu, C.; Zhang, J.; Li, L.; Zhang, J.; Jiang, Y.; Shen, Z.; Guan, H.; Jiang, X. Purification and characterization of hyaluronate lyase from Arthrobacter globiformis A152 (2017), Appl. Biochem. Biotechnol., 182, 216-228 .
[Tao 2017] Tao, L.; Song, F.; Xu, N.; Li, D.; Linhardt, R.J.; Zhang, Z. New insights into the action of bacterial chondroitinase AC I and hyaluronidase on hyaluronic acid (2017), Carbohydr. Polym., 158, 85-92 .
[Sun 2015] Sun, X.; Wang, Z.; Bi, Y.; Wang, Y.; Liu, H. Genetic and functional characterization of the hyaluronate lyase HylB and the beta-N-acetylglucosaminidase HylZ in Streptococcus zooepidemicus (2015), Curr. Microbiol., 70, 35-42 .
[Kurata 2015] Kurata, A.; Matsumoto, M.; Kobayashi, T.; Deguchi, S.; Kishimoto, N. Hyaluronate lyase of a deep-sea Bacillus niacini (2015), Mar. Biotechnol., 17, 277-284 .
[Mai 2018] Mai, V.Q.; Vo, T.T.; Meere, M. Modelling hyaluronan degradation by streptococcus pneumoniae hyaluronate lyase (2018), Mathr. Biosci., 303, 126-138 .